Compound: N-Acetyl-D-hexosamine
KEGG compound C03136

Properties:
- Formula: C8H15NO6
- Exact mass: 221.0899
- Mol weight: 221.21

Reactions:
- ATP + N-Acetyl-D-hexosamine <=> ADP + N-Acetyl-alpha-D-hexosamine 1-phosphate (R08962, EC 2.7.1.162)

Comment:
- Generic compound in reaction hierarchy

Cross-references:
- PubChem: 6025
- PDB-CCD: A2G[PDBj] BM3[PDBj] BM7[PDBj] LXB[PDBj] LXZ[PDBj] NAA[PDBj] NAG[PDBj] NDG[PDBj] NGA[PDBj]
- NIKKAJI: J2.740.843E
